Organism: Escherichia coli K-12
Assembly: Heteroseptamer.

Components:
- tusE (Sulfurtransferase TusE, UniProt P0AB18), 1 copy
- tusB (Protein TusB, UniProt P45530), 2 copies
- tusC (Protein TusC, UniProt P45531), 2 copies
- tusD (Sulfurtransferase TusD, UniProt P45532), 2 copies

EC: 2.8.1.7
PDB structures: 2d1p
Evidence: physical interaction evidence used in manual assertion (ECO:0000353); intact:EBI-8871626
References: PMID 16387657

Complex: TusBCDE complex
Complex Portal accession: CPX-2144
Also called: TusBCD-TusE complex

Involved in the sulfur-relay system required for 2-thiolation of 5-methylaminomethyl-2-thiouridine (mnm5s2U) at tRNA wobble positions. It transfers sulfur (most likely in persulfide form) from TusA (P0A890) to the TusE-MnmA complex (CPX-2145) via Cys78-TusD and Cys108-TusE. Although TusBCD complex has been crystallised it has not yet been shown experimentally that it exists in vivo without subunit TusE attached.

Gene Ontology: tRNA wobble position uridine thiolation (GO:0002143); sulfurtransferase complex (GO:1990228); sulfur compound binding (GO:1901681); sulfurtransferase activity (GO:0016783)